# Pyy
Organism: Mus musculus
Protein name: Peptide YY

Receptors in cell-cell communication lists:
1. Npy1r (Neuropeptide Y receptor type 1): listed by Baccin 2020, Cain 2020, CellChatDB v2, CellTalkDB, ConnectomeDB2025, LIANA mouse consensus, NicheNet v1, Skelly 2018, Yuzwa 2016; NPY signalling; secreted signaling; KEGG: mmu04080; inferred from the human pair; secreted ligand; curators' verdict: not expressed; PMID 9549761, 12665544
2. Npy5r (Neuropeptide Y receptor type 5): listed by Baccin 2020, Cain 2020, CellChatDB v2, CellTalkDB, ConnectomeDB2025, LIANA mouse consensus, NicheNet v1, Skelly 2018, Yuzwa 2016; NPY signalling; secreted signaling; KEGG: mmu04080; inferred from the human pair; secreted ligand; curators' verdict: not expressed; PMID 11825645, 12665544
3. Npy2r (Neuropeptide Y receptor type 2): listed by Baccin 2020, Cain 2020, CellChatDB v2, ConnectomeDB2025, LIANA mouse consensus, NicheNet v1, Skelly 2018, Yuzwa 2016; NPY signalling; secreted signaling; KEGG: mmu04080; inferred from the human pair; secreted ligand; curators' verdict: not expressed; PMID 11408607, 7592910, 8632753
4. Npy4r (Neuropeptide Y receptor type 4): listed by Baccin 2020, Cain 2020, CellChatDB v2, ConnectomeDB2025, NicheNet v1, Skelly 2018, Yuzwa 2016; NPY signalling; secreted signaling; KEGG: mmu04080; inferred from the human pair; secreted ligand; curators' verdict: not expressed; PMID 7592911
5. Fap (Prolyl endopeptidase FAP): listed by Baccin 2020, Cain 2020, LIANA mouse consensus, Skelly 2018; secreted ligand; curators' verdict: not expressed
6. Adra2a (Alpha-2A adrenergic receptor): listed by LIANA mouse consensus, NicheNet v1; predicted
7. Dpp4 (Dipeptidyl peptidase 4): listed by CellTalkDB, LIANA mouse consensus; PMID 30759373
8. Gpr83 (G protein-coupled receptor 83): listed by CellChatDB v2, LIANA mouse consensus; NPY signalling; secreted signaling; KEGG: mmu04080
9. Grm7 (Metabotropic glutamate receptor 7): listed by LIANA mouse consensus, NicheNet v1; predicted
10. Mtnr1a (Melatonin receptor type 1A): listed by LIANA mouse consensus, NicheNet v1; predicted
11. Ackr3 (Atypical chemokine receptor 3): listed by NicheNet v1; predicted
12. Adora1 (Adenosine receptor A1): listed by NicheNet v1; predicted
13. Adora3 (Adenosine receptor A3): listed by NicheNet v1; predicted
14. Adra2b (Alpha-2B adrenergic receptor): listed by NicheNet v1; predicted
15. Adra2c (Alpha-2C adrenergic receptor): listed by NicheNet v1; predicted
16. Agtr2 (Type-2 angiotensin II receptor): listed by NicheNet v1; predicted
17. Aplnr (Apelin receptor): listed by NicheNet v1; predicted
18. Bdkrb1 (B1 bradykinin receptor): listed by NicheNet v1; predicted
19. Bdkrb2 (B2 bradykinin receptor): listed by NicheNet v1; predicted
20. C3ar1 (C3a anaphylatoxin chemotactic receptor): listed by NicheNet v1; predicted
21. C5ar1 (C5a anaphylatoxin chemotactic receptor 1): listed by NicheNet v1; predicted
22. Casr (Extracellular calcium-sensing receptor): listed by NicheNet v1; predicted
23. Ccr1 (C-C chemokine receptor type 1): listed by NicheNet v1; predicted
24. Ccr10 (C-C chemokine receptor type 10): listed by NicheNet v1; predicted
25. Ccr2 (C-C chemokine receptor type 2): listed by NicheNet v1; predicted
26. Ccr3 (Probable C-C chemokine receptor type 3): listed by NicheNet v1; predicted
27. Ccr4 (C-C chemokine receptor type 4): listed by NicheNet v1; predicted
28. Ccr5 (C-C chemokine receptor type 5): listed by NicheNet v1; predicted
29. Ccr6 (C-C chemokine receptor type 6): listed by NicheNet v1; predicted
30. Ccr7 (C-C chemokine receptor type 7): listed by NicheNet v1; predicted
31. Ccr8 (C-C chemokine receptor type 8): listed by NicheNet v1; predicted
32. Ccr9 (C-C chemokine receptor type 9): listed by NicheNet v1; predicted
33. Chrm2 (Muscarinic acetylcholine receptor M2): listed by NicheNet v1; predicted
34. Chrm4 (Muscarinic acetylcholine receptor M4): listed by NicheNet v1; predicted
35. Cnr1 (Cannabinoid receptor 1): listed by NicheNet v1; predicted
36. Cnr2 (Cannabinoid receptor 2): listed by NicheNet v1; predicted
37. Cxcr1 (C-X-C chemokine receptor type 1): listed by NicheNet v1; predicted
38. Cxcr2 (C-X-C chemokine receptor type 2): listed by NicheNet v1; predicted
39. Cxcr3 (C-X-C chemokine receptor type 3): listed by NicheNet v1; predicted
40. Cxcr4 (C-X-C chemokine receptor type 4): listed by NicheNet v1; predicted
41. Cxcr5 (C-X-C chemokine receptor type 5): listed by NicheNet v1; predicted
42. Cxcr6 (C-X-C chemokine receptor type 6): listed by NicheNet v1; predicted
43. Drd2 (Dopamine receptor D2): listed by NicheNet v1; predicted
44. Drd3 (Dopamine receptor D3): listed by NicheNet v1; predicted
45. Drd4 (Dopamine receptor D4): listed by NicheNet v1; predicted
46. Fpr1 (N-formyl peptide receptor 1): listed by NicheNet v1; predicted
47. Fpr2 (Formyl peptide receptor 2): listed by NicheNet v1; predicted
48. Gabbr1 (Gamma-aminobutyric acid type B receptor subunit 1): listed by NicheNet v1; predicted
49. Gabbr2 (Gamma-aminobutyric acid type B receptor subunit 2): listed by NicheNet v1; predicted
50. Galr1 (Galanin receptor type 1): listed by NicheNet v1; predicted
51. Galr2 (Galanin receptor type 2): listed by NicheNet v1; predicted
52. Galr3 (Galanin receptor type 3): listed by NicheNet v1; predicted
53. Gper1 (G protein-coupled estrogen receptor 1): listed by NicheNet v1; predicted
54. Gpr17 (Uracil nucleotide/cysteinyl leukotriene receptor): listed by NicheNet v1; predicted
55. Gpr18 (N-arachidonyl glycine receptor): listed by NicheNet v1; predicted
56. Gpr55 (G protein-coupled receptor 55): listed by NicheNet v1; predicted
57. Grm2 (Metabotropic glutamate receptor 2): listed by NicheNet v1; predicted
58. Grm3 (Metabotropic glutamate receptor 3): listed by NicheNet v1; predicted
59. Grm4 (Metabotropic glutamate receptor 4): listed by NicheNet v1; predicted
60. Grm6 (Metabotropic glutamate receptor 6): listed by NicheNet v1; predicted
61. Grm8 (Metabotropic glutamate receptor 8): listed by NicheNet v1; predicted
62. Hcar1 (Hydroxycarboxylic acid receptor 1): listed by NicheNet v1; predicted
63. Hcar2 (Hydroxycarboxylic acid receptor 2): listed by NicheNet v1; predicted
64. Hrh3 (Histamine H3 receptor): listed by NicheNet v1; predicted
65. Hrh4 (Histamine H4 receptor): listed by NicheNet v1; predicted
66. Htr1a (5-hydroxytryptamine receptor 1A): listed by NicheNet v1; predicted
67. Htr1b (5-hydroxytryptamine receptor 1B): listed by NicheNet v1; predicted
68. Htr1d (5-hydroxytryptamine receptor 1D): listed by NicheNet v1; predicted
69. Htr1f (5-hydroxytryptamine receptor 1F): listed by NicheNet v1; predicted
70. Htr5a (5-hydroxytryptamine receptor 5A): listed by NicheNet v1; predicted
71. Lpar1 (Lysophosphatidic acid receptor 1): listed by NicheNet v1; predicted
72. Lpar2 (Lysophosphatidic acid receptor 2): listed by NicheNet v1; predicted
73. Lpar3 (Lysophosphatidic acid receptor 3): listed by NicheNet v1; predicted
74. Lpar5 (Lysophosphatidic acid receptor 5): listed by NicheNet v1; predicted
75. Mchr1 (Melanin-concentrating hormone receptor 1): listed by NicheNet v1; predicted
76. Mtnr1b (Melatonin receptor type 1B): listed by NicheNet v1; predicted
77. Nmur1 (Neuromedin-U receptor 1): listed by NicheNet v1; predicted
78. Nmur2 (Neuromedin-U receptor 2): listed by NicheNet v1; predicted
79. Npbwr1 (Neuropeptides B/W receptor type 1): listed by NicheNet v1; predicted
80. Npy6r (Neuropeptide Y receptor type 6): listed by CellChatDB v2; NPY signalling; secreted signaling; KEGG: mmu04080
81. Oprd1 (Delta-type opioid receptor): listed by NicheNet v1; predicted
82. Oprk1 (Kappa-type opioid receptor): listed by NicheNet v1; predicted
83. Oprl1 (Nociceptin receptor): listed by NicheNet v1; predicted
84. Oprm1 (Mu-type opioid receptor): listed by NicheNet v1; predicted
85. Oxgr1 (2-oxoglutarate receptor 1): listed by NicheNet v1; predicted
86. P2ry12 (P2Y purinoceptor 12): listed by NicheNet v1; predicted
87. P2ry13 (P2Y purinoceptor 13): listed by NicheNet v1; predicted
88. P2ry14 (P2Y purinoceptor 14): listed by NicheNet v1; predicted
89. P2ry4 (P2Y purinoceptor 4): listed by NicheNet v1; predicted
90. Pgr15l: listed by CellChatDB v2; NPY signalling; secreted signaling; KEGG: mmu04080
91. Ptgdr2 (Prostaglandin D2 receptor 2): listed by NicheNet v1; predicted
92. Ptger3 (Prostaglandin E2 receptor EP3 subtype): listed by NicheNet v1; predicted
93. Rxfp3 (Relaxin-3 receptor 1): listed by NicheNet v1; predicted
94. Rxfp4 (Relaxin-3 receptor 2): listed by NicheNet v1; predicted
95. S1pr1 (Sphingosine 1-phosphate receptor 1): listed by NicheNet v1; predicted
96. S1pr2 (Sphingosine 1-phosphate receptor 2): listed by NicheNet v1; predicted
97. S1pr3 (Sphingosine 1-phosphate receptor 3): listed by NicheNet v1; predicted
98. S1pr4 (Sphingosine 1-phosphate receptor 4): listed by NicheNet v1; predicted
99. S1pr5 (Sphingosine 1-phosphate receptor 5): listed by NicheNet v1; predicted
100. Sstr1 (Somatostatin receptor type 1): listed by NicheNet v1; predicted
101. Sstr2 (Somatostatin receptor type 2): listed by NicheNet v1; predicted
102. Sstr3 (Somatostatin receptor type 3): listed by NicheNet v1; predicted
103. Sstr4 (Somatostatin receptor type 4): listed by NicheNet v1; predicted
104. Sstr5 (Somatostatin receptor type 5): listed by NicheNet v1; predicted
105. Sucnr1 (Succinate receptor 1): listed by NicheNet v1; predicted
106. Tas2r108: listed by NicheNet v1; predicted
107. Tas2r114 (Taste receptor type 2 member 114): listed by NicheNet v1; predicted
108. Tas2r118: listed by NicheNet v1; predicted
109. Tas2r119 (Taste receptor type 2 member 119): listed by NicheNet v1; predicted
110. Tas2r120 (Taste receptor type 2 member 120): listed by NicheNet v1; predicted
111. Tas2r121: listed by NicheNet v1; predicted
112. Tas2r126: listed by NicheNet v1; predicted
113. Tas2r130: listed by NicheNet v1; predicted
114. Tas2r135 (Taste receptor type 2 member 135): listed by NicheNet v1; predicted
115. Tas2r136 (Taste receptor type 2 member 136): listed by NicheNet v1; predicted
116. Tas2r137: listed by NicheNet v1; predicted
117. Tas2r138: listed by NicheNet v1; predicted
118. Tas2r139: listed by NicheNet v1; predicted
119. Tas2r140 (Taste receptor type 2 member 140): listed by NicheNet v1; predicted
120. Tas2r144: listed by NicheNet v1; predicted